Pathway figure: Pharmacological blockage of the AHR-CYP1A1 axis: a call for in vivo evidence
Paper: Pharmacological blockage of the AHR-CYP1A1 axis: a call for in vivo evidence. N. R. Coelho, et al. J Mol Med (Berl). 2022;100(2):215-243. PMC8605459, F1
Possible Homo sapiens genes, matched automatically to the figure's text: AHR, ARNT, CYP1A2, AHRR, TH, IL6, KLF6, CDH1
Possible Mus musculus genes, matched automatically to the figure's text: Ahr, Arnt, Cyp1a2, Ahrr, Th, Apo, Il6, Klf6, Cdh1

Caption: Representations of ligand-dependent AHR activation pathways. Inactive AHR is localized at the cytoplasm complexed to some chaperones and other elements (HSP90, XAP2, p23, c-Src). Upon ligand binding, conformational changes allow AHR to translocate to the nucleus, where it dissociates from its chaperone complex. Depending on the ligand, AHR can follow either ARNT-dependent or ARNT-independent pathways. In the ARNT-dependent pathways, the AHR-ligand complex dimerizes with its binding partner ARNT. The ligand-AHR-ARNT complex will activate or repress the expression of different genes depending on the type of ligand. Canonical pathway (left side). AHR binding to Kyn, HAH (e.g., dioxin), or PAH (e.g., B[a]P) activates the canonical pathway; the dimer AHR-ARNT binds to xenobiotic response elements (XRE) and drives the expression of xenobiotic metabolizing enzymes such as CYP1A1, the prototypical target gene of AHR. The AHR-ARNT complex promotes gene expression by recruiting several components of the transcriptional machinery and fulfilled this function; AHR activity ends by the dissociation of the complex from the DRE to be exported from the nucleus, where it enrolls in ubiquitin-mediated proteasomal degradation []. Moreover, a negative regulatory feedback mechanism is present, with the induction of AHR repressor (AHRR) gene, capable of competing with AHR for ARNT, originating a transcriptionally inactive heterodimer, thus repressing AHR transcriptional activity []. Alternative pathway (center). AHR binding to polyphenols such as resveratrol or quercetin activates the alternative pathway by binding to alternative xenobiotic response elements such as the antioxidant and anti-inflammatory paraoxonase 1 (PON-1). Other non-canonical pathways (right side) include alternative REs of alternative AHR-ARNT related transcriptional responses also observed in tyrosine hydroxylase [], a precursor enzyme in the synthesis of dopamine and catecholamines, Bax, an apoptosis regulator gene [], and in TGF-β []. Also, the AHR can bind to other non-ARNT binding partners, like the Kruppel-like factor 6 (KLF6) or the NF-kB subunits RelA or RelB. ALHD3, aldehyde dehydrogenase 3; AHR, aryl hydrocarbon receptor; AHRE, aryl hydrocarbon response element; AHRR, AHR repressor; ARNT, aryl hydrocarbon receptor nuclear translocator; B[a]P, Benzo[a]pyrene; CYP1A1, cytochrome P450, family 1, subfamily A, polypeptide 1; CYP1A2, cytochrome P450, family 1, subfamily A, polypeptide 2; CYP1B1, cytochrome P450, family 1, subfamily B, polypeptide 1; GST, glutathione S-transferase; HAH, halogenated aromatic hydrocarbon; HSP90, heat shock protein 90; KLF6, Kruppel-like factor 6; Kyn, kynurenine; NC-XRE, non-consensus xenobiotic responsive element; p21cip1, cyclin-dependent kinase inhibitor 1; p23, HSP90-associated co-chaperone; PAI-1, plasminogen activator inhibitor 1; PAH, polycyclic aromatic hydrocarbon; PON1, paraoxonase 1; RelA, nuclear factor NF-kappa-B P65 subunit; RelB, RELB proto-oncogene, NF-kB subunit; TH, tyrosine hydroxylase; XAP2, hepatitis B virus X-associated protein 2 or aryl hydrocarbon receptor-interacting protein (AIP); XRE, xenobiotic responsive element
